MNXR153121: Benzylsuccinate synthase

Reaction: Benzylsuccinate (MNXM732988) = fumarate (MNXM737340) + toluene (MNXM889)
Not balanced or not checked.
EC numbers: 4.1.99.11 (benzylsuccinate synthase)

The same reaction in each source database:
- BiGG BZSS (Benzylsuccinate synthase): Benzylsuccinate = Fumarate + Toluene
